One subsystem of OptFlux repository model iCce806, a genome-scale metabolic model of an organism that the file does not name: 18 reactions and 19 genes.

- N Acetyl D muramoyl L alanine + H2O -> N Acetyl D muramoate + L Alanine in the cytosol. N acetylmuramoyl L alanine amidase (EC 3.5.1.28), encoded by (cce_2467) or (cce_0133) or (cce_1903).
- Arsenate + 2 Reduced glutathione + 2 H+ -> Arsenite + Oxidized glutathione + H2O in the cytosol. arsenate reductase glutaredoxin (EC 1.20.4.1), encoded by cce_2998.
- ATP + H2O -> ADP + H+ + Phosphate in the cytosol. ATP maintenance requirment (EC 3.6.1.15), no gene assigned.
- 2 Hydrogen peroxide -> 2 H2O + O2 in the cytosol. catalase (EC 1.11.1.6), no gene assigned.
- D Alanyl D alanine + H2O -> 2 D Alanine in the cytosol. D ala D ala dipeptidase, encoded by cce_2981.
- 2 H2O + Inorganic triphosphate -> 2 H+ + 3 Phosphate in the cytosol. exopolyphosphatase (EC 3.6.1.11), encoded by cce_0600.
- dTTP + D Glucose 1 phosphate + H+ -> dTDPglucose + Diphosphate in the cytosol. glucose 1 phosphate thymidylyltransferase (EC 2.7.7.24), encoded by cce_2549.
- dTDPglucose -> dTDP 4 dehydro 6 deoxy D glucose + H2O in the cytosol. dTDPglucose 4 6 dehydratase (EC 4.2.1.46), encoded by (cce_0619) or (cce_3422).
- dTDP 4 dehydro 6 deoxy D glucose <-> dTDP 4 dehydro 6 deoxy L mannose in the cytosol. dTDP 4 dehydrorhamnose 3 5 epimerase (EC 5.1.3.13), encoded by cce_1730.
- dTDP 6 deoxy L mannose + NADP+ <-> dTDP 4 dehydro 6 deoxy L mannose + H+ + Nicotinamide adenine dinucleotide phosphate reduced in the cytosol. dTDP 4 dehydrorhamnose reductase (EC 1.1.1.133), encoded by cce_2548.
- 6R 6 L erythro 1 2 Dihydroxypropyl 5 6 7 8 tetrahydro 4a hydroypterin -> 6R 6 L erythro 1 2 Dihydroxypropyl 7 8 dihydro 6H pterin + H2O in the cytosol. 4a hydroxytetrahydrobiopterin dehydratase (EC 4.2.1.96), encoded by (cce_1377) or (cce_2226).
- 2 ferredoxin reduced form 2Fe 2S type + 2 H+ + 0.5 O2 -> 2 ferredoxin oxidixed form 2Fe 2S type + H2O in the cytosol. Mehler reaction ferredoxin dependent, encoded by cce_2580 and cce_3635.
- H+ + Nicotinamide adenine dinucleotide phosphate reduced + 0.5 O2 -> H2O + NADP+ in the cytosol. Mehler reaction NADPH depedent, encoded by cce_2580 and cce_3635.
- ATP + 2 H2O + N Methylhydantoin -> ADP + 2 H+ + N Carbamoylsarcosine + Phosphate in the cytosol. N Methylimidazolidine 2 4 dione amidohydrolase ATP hydrolysing (EC 3.5.2.14), encoded by (cce_2075) or (cce_1670).
- 5 Oxoproline + ATP + 2 H2O -> ADP + L Glutamate + H+ + Phosphate in the cytosol. 5 Oxoproline amidohydrolase (EC 3.5.2.9), encoded by (cce_2075) or (cce_1670).
- 2 H+ + 2 Superoxide -> Hydrogen peroxide + O2 in the cytosol. superoxide_dismutase (EC 1.15.1.1), encoded by cce_1620.
- H+ + Nicotinamide adenine dinucleotide phosphate reduced + Oxidized thioredoxin -> NADP+ + Reduced thioredoxin in the cytosol. thioredoxin reductase NADPH (EC 1.8.1.9), no gene assigned.
- D Glucose 6 phosphate + UDPglucose -> H+ + alpha alpha Trehalose 6 phosphate + UDP in the cytosol. alpha alpha trehalose phosphate synthase UDP forming (EC 2.4.1.15), encoded by cce_2391.

Subsystem: Other